Pathway figure: EMX2-CADM1 axis as a tumor suppressor in renal cell carcinoma
Paper: Empty spiracles homeobox 2 (EMX2) transcription factor functions as a tumor suppressor in renal cell carcinoma by targeting CADM1. Zhibin Fu, et al. Mol Cancer Res. 2025 Jul 02;23(7). PMC12807814, F6
Possible Homo sapiens genes, matched automatically to the figure's text: EMX2, CADM1, PARP1
Possible Mus musculus genes, matched automatically to the figure's text: Emx2, Cadm1, Parp1

Caption: EMX2-mediated transcriptional regulation orchestrates multifaceted suppression of RCC progression. EMX2 directly binds to the CADM1 promoter and triggers transcriptional expression. Upregulation of EMX2-CADM1 enhances PARP1 activity and disrupts mitochondrial membrane potential (MMP), leading to parthanatos in movable and migrating RCC cells. EMX2-CADM1 also promotes RCC cell apoptosis under adherent conditions through the activation of the Caspase-3 pathway. Concurrently, increased EMX2-CADM1 expression inhibits PI3K-AKT signaling, impairing RCC cell proliferation and migration. These orchestrated effects ultimately converge to the suppression of renal tumor growth and invasion
